MNXR133347: alpha-L-fucosidase

Reaction: alpha-L-fucose (MNXM1364298) + 4-nitrophenol (MNXM526) = p-Nitrophenyl-alpha-L-fucopyranoside (MNXM168791) + H2O (WATER)
Not balanced or not checked.
EC numbers: 3.2.1.51 (alpha-L-fucosidase)

The same reaction in each source database:
- SABIO-RK 7279: H2O + p-Nitrophenyl-alpha-L-fucopyranoside = L-Fucose + p-Nitrophenol
